MNXR166426: reaction in the MetaNetX namespace

Reaction: reduced [NADPH--hemoprotein reductase] (MNXM1090405) + L-hexahomomethionine (MNXM730716) + O2 (MNXM735438) = oxidized [NADPH--hemoprotein reductase] (MNXM1090406) + N-hydroxy-L-hexahomomethionine (MNXM736765) + H2O (WATER)
Not balanced or not checked.

The same reaction in each source database:
- Rhea 25747: L-hexahomomethionine + reduced [NADPH--hemoprotein reductase] + O2 = N-hydroxy-L-hexahomomethionine + oxidized [NADPH--hemoprotein reductase] + H2O + 2 H(+)
